S100A12: innate immunity interactions
Curated in InnateDB. Organism: Homo sapiens.

- AGER physically interacts with S100A12 (physical interaction). solid phase assay, PMID 19727205
- S100A12 physically associates with S100A12 (physical association). mass spectrometry studies of complexes, PMID 10976885